Amino acid/ nitrogen metabolism

Organism: Bacillus subtilis 168
Source: SubtiWiki functional category

Parent categories: Metabolism

Sub-categories: Biosynthesis/ acquisition of amino acids; Utilization of amino acids; Utilization of nitrogen sources other than amino acids
